Relations of Homo sapiens CIP2A in Comparative Toxicogenomics Database, through Pathway Commons
This database curates links between chemicals and genes. Its gene-to-gene pairs are inferred by rule, often only because both genes are linked to the same chemical, so the cited papers may not show a direct effect.

CIP2A has its state changed by KRAS [PMID 24493623]; OGA.
CIP2A is affected by 17beta-estradiol [PMID 19167446]; 2,3,7,8-tetrachlorodibenzodioxine [PMID 20106945, 32109520]; 2-palmitoylglycerol [PMID 37199045]; Dasatinib [PMID 20579391]; N-Nitrosopyrrolidine [PMID 32234424]; Resveratrol [PMID 19167446, 23557933]; Temsirolimus [PMID 24493623]; acrylamide [PMID 32763439]; benzo[a]pyrene [PMID 32234424, 32417428]; benzo[a]pyrene diol epoxide I [PMID 20382639]; bisphenol A [PMID 25181051, 29275510, 34947998]; butanal [PMID 26079696]; cadmium dichloride [PMID 24527689]; calcitriol [PMID 21592394]; chloroquine [PMID 24493623]; cisplatin [PMID 27392435]; copper(II) sulfate [PMID 19549813]; coumestrol [PMID 19167446]; dicrotophos [PMID 28302478]; enzyme inhibitor [PMID 23301498]; ivermectin [PMID 32959892]; lead(0) [PMID 28903495]; leupeptin [PMID 24493623]; lucanthone [PMID 21148553]; paracetamol [PMID 22230336, 29067470].
CIP2A is affected by propanal [PMID 26079696]; quercetin [PMID 21632981]; ribonucleotide; sodium arsenite [PMID 30528433]; sunitinib [PMID 31533062]; testosterone [PMID 21592394, 33359661]; urethane [PMID 28818685]; valproic acid [PMID 23179753, 25979313, 27188386]; vorinostat [PMID 27188386].
CIP2A is in a complex with MTOR.